Pathway figure: Synthesis of Substituted Thiazole Carboxamides
Paper: Recent Syntheses of PI3K/Akt/mTOR Signaling Pathway Inhibitors. Mark E. Welker, et al. Bioorg Med Chem. ;21(14):4063-4091. PMC3711139, F62
